Ortholog: biglycan
KEGG ortholog K08118
Symbol: BGN

Pathways
* Cytoskeleton in muscle cells (map04820)

Diseases
* Spondyloepimetaphyseal dysplasia (H02187)
* Meester-Loeys syndrome (H02720)

Functional classification
* KEGG Orthology (KO) > Brite Hierarchies > Protein families: signaling and cellular processes > Proteoglycans
* Proteoglycans > Extracellular matrix (ECM) proteoglycans > Small leucine-rich proteoglycan (SLRP) family > class I

Genes in model organisms
* Homo sapiens (human): BGN
* Mus musculus (house mouse): Bgn
* Rattus norvegicus (rat): Bgn
* Danio rerio (zebrafish): bgna, bgnb

References
* Fisher LW et al. Deduced protein sequence of bone small proteoglycan I (biglycan) shows homology with proteoglycan II (decorin) and several nonconnective tissue proteins in a variety of species. J Biol Chem 264:4571-6 (1989) PMID:2647739
* Shimizu-Hirota R et al. Extracellular matrix glycoprotein biglycan enhances vascular smooth muscle cell proliferation and migration. Circ Res 94:1067-74 (2004) doi:10.1161/01.RES.0000126049.79800.CA
